Angiogenin (gene ANG, UniProt P03950, HMDBP01814, locus 14q11.1-q11.2); also called RNase 5, Ribonuclease 5

Organism: Homo sapiens
Type: enzyme
EC: 3.1.27.-
Location: Secreted
General function: Involved in nucleic acid binding
Specific function: May function as a tRNA-specific ribonuclease that binds to actin on the surface of endothelial cells; once bound, angiogenin is endocytosed and translocated to the nucleus, thereby promoting the endothelial invasiveness necessary for blood vessel formation. Angiogenin induces vascularization of normal and malignant tissues. Abolishes protein synthesis by specifically hydrolyzing cellular tRNAs
Domains: RnaseA (PF00074)

Associated metabolites
Pyroglutamic acid (PMID 17139284, 17016423); Citric acid (PMID 17139284, 17016423); Angiogenin

Gene Ontology
Function: endonuclease activity; endoribonuclease activity; endoribonuclease activity, producing 3'-phosphomonoesters; pancreatic ribonuclease activity; nuclease activity; nucleic acid binding; hydrolase activity, acting on ester bonds; binding; catalytic activity; hydrolase activity

References
PMID 15489334, PMID 2866795, PMID 11919285, PMID 2866794, PMID 2440105, PMID 1400510, PMID 8159679, PMID 9311977, PMID 9918722, PMID 11468363, PMID 11851402, PMID 12842050, PMID 14756559, PMID 9461294, PMID 15557516, PMID 16501576, PMID 17886298, PMID 17900154, PMID 18087731, PMID 17703939